Organism: Homo sapiens
Modification: ubiquitination

Substrates and sites (the sources may list a subunit or partner of the modifying enzyme):
FBXW7: Lys412 [SIGNOR; PMID 31186535]
RIGI: Lys172 [SIGNOR; PMID 24493797]

Enzyme: TRIM25
Protein name: E3 ubiquitin/ISG15 ligase TRIM25